Metabolic activation of MC through one or two electron quinone  reduction (modified from refs
Characterization of a quinone reductase activity for the  mitomycin C binding protein (MRD): Functional switching from a  drug-activating enzyme to a drug-binding protein. Min He, et al. Proc Natl Acad Sci U S A. 2001 Jan 30;98(3):926-931. PMC14686, F1

Metabolic activation of MC through one or two electron quinone reduction (modified from refs. and ). The two reaction pathways of quinone methide 4, are represented by solid arrows (electrophilic pathway) and dashed arrows (nucleophilic pathway).
